sodium arsenite (part 43 of 66)
Homo sapiens, Comparative Toxicogenomics Database, MeSH C017947

- sodium arsenite promotes the reaction [SQSTM1 protein binds to SNAI1 protein] (PMID 28888487)
- [sodium arsenite results in increased abundance of Arsenic] which results in increased expression of SNAI1 mRNA (PMID 32645460, 33396024, 39818140)
- [sodium arsenite results in increased abundance of Arsenic] which results in increased expression of SNAI1 protein (PMID 32645460, 33396024, 39818140)
- SQSTM1 protein affects the reaction [sodium arsenite results in increased expression of SNAI1 protein] (PMID 28888487)
- stattic inhibits the reaction [[sodium arsenite results in increased abundance of Arsenic] which results in increased expression of SNAI1 mRNA] (PMID 33396024)
- stattic inhibits the reaction [[sodium arsenite results in increased abundance of Arsenic] which results in increased expression of SNAI1 protein] (PMID 33396024)
- U 0126 inhibits the reaction [[sodium arsenite results in increased abundance of Arsenic] which results in increased expression of SNAI1 mRNA] (PMID 33396024)
- U 0126 inhibits the reaction [[sodium arsenite results in increased abundance of Arsenic] which results in increased expression of SNAI1 protein] (PMID 33396024)
- WZB117 inhibits the reaction [4,6-dimorpholino-N-(4-nitrophenyl)-1,3,5-triazin-2-amine promotes the reaction [sodium arsenite results in increased expression of SNAI1 protein]] (PMID 38977090)
- WZB117 inhibits the reaction [roxadustat promotes the reaction [sodium arsenite results in increased expression of SNAI1 protein]] (PMID 38977090)
- WZB117 inhibits the reaction [sodium arsenite results in increased expression of SNAI1 protein] (PMID 38977090)
- 2-(4-morpholinyl)-8-phenyl-4H-1-benzopyran-4-one inhibits the reaction [[sodium arsenite results in increased abundance of Arsenic] which results in increased expression of SNAI2 protein] (PMID 33396024)
- [Genistein co-treated with Lapatinib] inhibits the reaction [[sodium arsenite results in increased abundance of Arsenic] which results in increased expression of SNAI2 protein] (PMID 33396024)
- Genistein inhibits the reaction [[sodium arsenite results in increased abundance of Arsenic] which results in increased expression of SNAI2 mRNA] (PMID 33396024)
- Genistein inhibits the reaction [[sodium arsenite results in increased abundance of Arsenic] which results in increased expression of SNAI2 protein] (PMID 33396024)
- Lapatinib inhibits the reaction [[sodium arsenite results in increased abundance of Arsenic] which results in increased expression of SNAI2 mRNA] (PMID 33396024)
- Lapatinib inhibits the reaction [[sodium arsenite results in increased abundance of Arsenic] which results in increased expression of SNAI2 protein] (PMID 33396024)
- LY 290042 inhibits the reaction [[sodium arsenite results in increased abundance of Arsenic] which results in increased expression of SNAI2 mRNA] (PMID 33396024)
- pyrazolanthrone inhibits the reaction [[sodium arsenite results in increased abundance of Arsenic] which results in increased expression of SNAI2 mRNA] (PMID 33396024)
- pyrazolanthrone inhibits the reaction [[sodium arsenite results in increased abundance of Arsenic] which results in increased expression of SNAI2 protein] (PMID 33396024)
- reparixin inhibits the reaction [[sodium arsenite results in increased abundance of Arsenic] which results in increased expression of SNAI2 protein] (PMID 33396024)
- SB 203580 inhibits the reaction [[sodium arsenite results in increased abundance of Arsenic] which results in increased expression of SNAI2 protein] (PMID 33396024)
- sodium arsenite deficiency inhibits the reaction [sodium arsenite results in increased expression of SNAI2 protein] (PMID 28336213)
- [sodium arsenite results in increased abundance of Arsenic] which results in increased expression of SNAI2 mRNA (PMID 33396024, 39836092)
- [sodium arsenite results in increased abundance of Arsenic] which results in increased expression of SNAI2 protein (PMID 33396024)
- stattic inhibits the reaction [[sodium arsenite results in increased abundance of Arsenic] which results in increased expression of SNAI2 mRNA] (PMID 33396024)
- stattic inhibits the reaction [[sodium arsenite results in increased abundance of Arsenic] which results in increased expression of SNAI2 protein] (PMID 33396024)
- U 0126 inhibits the reaction [[sodium arsenite results in increased abundance of Arsenic] which results in increased expression of SNAI2 mRNA] (PMID 33396024)
- U 0126 inhibits the reaction [[sodium arsenite results in increased abundance of Arsenic] which results in increased expression of SNAI2 protein] (PMID 33396024)
- [sodium arsenite results in increased abundance of Arsenic] which results in increased expression of SNAP29 mRNA (PMID 39836092)
- [[sodium arsenite results in increased abundance of Arsenic] co-treated with [manganese chloride results in increased abundance of Manganese]] results in increased expression of SNAPC2 mRNA (PMID 39836092)
- [sodium arsenite results in increased abundance of Arsenic] which results in increased expression of SNAPC2 mRNA (PMID 39836092)
- [[sodium arsenite results in increased abundance of Arsenic] co-treated with [manganese chloride results in increased abundance of Manganese]] results in increased expression of SNAPC3 mRNA (PMID 39836092)
- [sodium arsenite results in increased abundance of Arsenic] which results in increased expression of SNAPC3 mRNA (PMID 39836092)
- [[sodium arsenite results in increased abundance of Arsenic] co-treated with [manganese chloride results in increased abundance of Manganese]] results in increased expression of SNAPC4 mRNA (PMID 39836092)
- sodium arsenite promotes the reaction [SNCA protein binds to SNCA protein] (PMID 27413109)
- [[sodium arsenite results in increased abundance of Arsenic] co-treated with [manganese chloride results in increased abundance of Manganese]] results in decreased expression of SNCA mRNA (PMID 39836092)
- sodium arsenite inhibits the reaction [SND1 protein binds to Ribonucleotides] (PMID 30528433)
- sodium arsenite results in decreased expression of and results in decreased activity of SND1 protein (PMID 30528433)
- [sodium arsenite results in increased abundance of Arsenic] which results in decreased expression of SNF8 mRNA (PMID 39836092)
- sodium arsenite results in increased expression of and results in increased methylation of SNHG29 mRNA (PMID 37061066)
- [[sodium arsenite results in increased abundance of Arsenic] co-treated with [manganese chloride results in increased abundance of Manganese]] results in increased expression of SNIP1 mRNA (PMID 39836092)
- [[sodium arsenite results in increased abundance of Arsenic] co-treated with [manganese chloride results in increased abundance of Manganese]] results in decreased expression of SNRNP200 mRNA (PMID 39836092)
- [sodium arsenite results in increased abundance of Arsenic] which results in decreased expression of SNRNP200 mRNA (PMID 39836092)
- [sodium arsenite results in increased abundance of Arsenic] which results in decreased expression of SNRNP25 mRNA (PMID 39836092)
- [sodium arsenite results in increased abundance of Arsenic] which results in decreased expression of SNRNP35 mRNA (PMID 39836092)
- [sodium arsenite co-treated with Tretinoin] results in decreased expression of SNRNP40 protein (PMID 39571964)
- [sodium arsenite co-treated with Tretinoin] results in decreased expression of SNRPB protein (PMID 39571964)
- [[sodium arsenite results in increased abundance of Arsenic] co-treated with [manganese chloride results in increased abundance of Manganese]] results in increased expression of SNRPB2 mRNA (PMID 39836092)
- [sodium arsenite results in increased abundance of Arsenic] which results in increased expression of SNRPB2 mRNA (PMID 39836092)
- [sodium arsenite results in increased abundance of Arsenic] which results in increased expression of SNRPD3 mRNA (PMID 39836092)
- [sodium arsenite results in increased abundance of Arsenic] which results in increased expression of SNRPF mRNA (PMID 39836092)
- [sodium arsenite co-treated with Tretinoin] results in increased expression of SNRPG protein (PMID 39571964)
- [sodium arsenite co-treated with Tretinoin] results in increased expression of SNU13 protein (PMID 39571964)
- [[sodium arsenite results in increased abundance of Arsenic] co-treated with [manganese chloride results in increased abundance of Manganese]] results in decreased expression of SNX1 mRNA (PMID 39836092)
- [sodium arsenite results in increased abundance of Arsenic] which results in increased expression of SNX10 mRNA (PMID 39836092)
- [[sodium arsenite results in increased abundance of Arsenic] co-treated with [manganese chloride results in increased abundance of Manganese]] results in decreased expression of SNX14 mRNA (PMID 39836092)
- [sodium arsenite results in increased abundance of Arsenic] which results in decreased expression of SNX14 mRNA (PMID 39836092)
- [sodium arsenite results in increased abundance of Arsenic] which results in increased expression of SNX15 mRNA (PMID 39836092)
- [[sodium arsenite results in increased abundance of Arsenic] co-treated with [manganese chloride results in increased abundance of Manganese]] results in increased expression of SNX16 mRNA (PMID 39836092)
- [[sodium arsenite results in increased abundance of Arsenic] co-treated with [manganese chloride results in increased abundance of Manganese]] results in increased expression of SNX21 mRNA (PMID 39836092)
- [sodium arsenite results in increased abundance of Arsenic] which results in decreased expression of SNX24 mRNA (PMID 39836092)
- [[sodium arsenite results in increased abundance of Arsenic] co-treated with [manganese chloride results in increased abundance of Manganese]] results in decreased expression of SNX25 mRNA (PMID 39836092)
- [sodium arsenite results in increased abundance of Arsenic] which results in decreased expression of SNX25 mRNA (PMID 39836092)
- [[sodium arsenite results in increased abundance of Arsenic] co-treated with [manganese chloride results in increased abundance of Manganese]] results in increased expression of SNX4 mRNA (PMID 39836092)
- [sodium arsenite results in increased abundance of Arsenic] which results in increased expression of SNX4 mRNA (PMID 39836092)
- [[sodium arsenite results in increased abundance of Arsenic] co-treated with [manganese chloride results in increased abundance of Manganese]] results in decreased expression of SNX5 mRNA (PMID 39836092)
- [sodium arsenite results in increased abundance of Arsenic] which results in decreased expression of SNX5 mRNA (PMID 39836092)
- [[sodium arsenite results in increased abundance of Arsenic] co-treated with [manganese chloride results in increased abundance of Manganese]] results in decreased expression of SOCS2 mRNA (PMID 39836092)
- [sodium arsenite results in increased abundance of Arsenic] which results in decreased expression of SOCS2 mRNA (PMID 39836092)
- [sodium arsenite results in increased abundance of Arsenic] promotes the reaction [Benzo(a)pyrene results in decreased expression of SOCS3 mRNA] (PMID 32062438)
- [sodium arsenite results in increased abundance of Arsenic] promotes the reaction [Benzo(a)pyrene results in decreased expression of SOCS3 protein] (PMID 32062438)
- SUV39H1 protein affects the reaction [[sodium arsenite results in increased abundance of Arsenic] promotes the reaction [Benzo(a)pyrene results in decreased expression of SOCS3 protein]] (PMID 32062438)
- YTHDF2 protein affects the reaction [sodium arsenite results in decreased expression of SOCS3 protein] (PMID 36368553)
- [[sodium arsenite results in increased abundance of Arsenic] co-treated with [manganese chloride results in increased abundance of Manganese]] results in decreased expression of SOCS5 mRNA (PMID 39836092)
- [sodium arsenite results in increased abundance of Arsenic] which results in decreased expression of SOCS5 mRNA (PMID 39836092)
- [sodium arsenite results in increased abundance of Arsenic] which results in decreased expression of SOCS7 mRNA (PMID 39836092)
- benzyloxycarbonylleucyl-leucyl-leucine aldehyde inhibits the reaction [sodium arsenite results in decreased expression of SOD1 protein] (PMID 32301004)
- benzyloxycarbonylleucyl-leucyl-leucine aldehyde promotes the reaction [sodium arsenite results in increased expression of SOD1 mRNA] (PMID 32301004)
- caffeic acid phenethyl ester inhibits the reaction [sodium arsenite results in decreased expression of SOD1 protein] (PMID 22692362)
- epigallocatechin gallate inhibits the reaction [sodium arsenite results in increased expression of SOD1 protein] (PMID 38146662)
- protocatechualdehyde inhibits the reaction [sodium arsenite results in decreased activity of SOD1 protein] (PMID 29732668)
- Sirolimus inhibits the reaction [sodium arsenite results in decreased expression of SOD1 protein] (PMID 38574842)
- [sodium arsenite co-treated with benzyloxycarbonylleucyl-leucyl-leucine aldehyde] results in increased expression of SOD1 protein (PMID 32301004)
- [sodium arsenite co-treated with Cadmium Chloride co-treated with chromic oxide co-treated with chromous chloride co-treated with lead acetate] results in decreased expression of SOD1 mRNA (PMID 12634122)
- sodium arsenite inhibits the reaction [benzyloxycarbonylleucyl-leucyl-leucine aldehyde results in decreased expression of SOD1 protein] (PMID 32301004)
- [[sodium arsenite results in increased abundance of Arsenic] co-treated with [manganese chloride results in increased abundance of Manganese]] results in increased expression of SOD1 mRNA (PMID 39836092)
- [sodium arsenite results in increased abundance of Arsenic] which results in increased expression of SOD1 mRNA (PMID 37325564, 39836092)
- [sodium arsenite results in increased abundance of arsenite] which results in increased expression of SOD1 mRNA (PMID 31272005, 32076005)
- Curcumin promotes the reaction [sodium arsenite results in decreased expression of SOD2 protein] (PMID 34758851)
- [Estradiol co-treated with [sodium arsenite results in increased abundance of Arsenic]] results in increased expression of SOD2 protein (PMID 35747940)
- [sodium arsenite results in increased abundance of Arsenic] which results in increased expression of SOD2 protein (PMID 35747940)
- sodium arsenite inhibits the reaction [VCL protein binds to SORBS3 protein] (PMID 25237887)
- SORBS3 protein affects the susceptibility to sodium arsenite (PMID 25237887)
- [[sodium arsenite results in increased abundance of Arsenic] co-treated with [manganese chloride results in increased abundance of Manganese]] results in increased expression of SORD mRNA (PMID 39836092)
- [sodium arsenite results in increased abundance of Arsenic] which results in increased expression of SORD mRNA (PMID 39836092)
- [sodium arsenite results in increased abundance of Arsenic] which results in increased expression of SOS2 mRNA (PMID 39836092)
- [sodium arsenite results in increased abundance of Arsenic] which results in increased expression of SOX12 mRNA (PMID 39836092)
- [[sodium arsenite results in increased abundance of Arsenic] co-treated with [manganese chloride results in increased abundance of Manganese]] results in decreased expression of SOX13 mRNA (PMID 39836092)
- pyrazolanthrone inhibits the reaction [sodium arsenite results in increased expression of SOX2 protein] (PMID 23219847)
- sodium arsenite promotes the reaction [lead acetate results in decreased expression of SOX2 mRNA] (PMID 38072110)
- SOX9 results in increased susceptibility to sodium arsenite (PMID 32682831)
- Acetylcysteine inhibits the reaction [sodium arsenite results in decreased expression of SP1 protein] (PMID 33360347)
- Folic Acid inhibits the reaction [sodium arsenite results in decreased expression of SP1 protein] (PMID 33360347)
- [sodium arsenite results in increased abundance of Arsenic] which results in decreased expression of SP1 mRNA (PMID 36669534)
- [sodium arsenite results in increased abundance of Arsenic] which results in decreased expression of SP1 protein (PMID 36669534)
- [[sodium arsenite results in increased abundance of Arsenic] co-treated with [manganese chloride results in increased abundance of Manganese]] results in decreased expression of SP100 mRNA (PMID 39836092)
- [sodium arsenite results in increased abundance of Arsenic] which results in increased expression of SP140L mRNA (PMID 39836092)
- [sodium arsenite results in increased abundance of Arsenic] which results in increased expression of SPA17 mRNA (PMID 39836092)
- [sodium arsenite results in increased abundance of Arsenic] which results in decreased expression of SPAG5 mRNA (PMID 39836092)
- [sodium arsenite co-treated with lead acetate] results in increased expression of SPARCL1 protein (PMID 38072110)
- [[sodium arsenite results in increased abundance of Arsenic] co-treated with [manganese chloride results in increased abundance of Manganese]] results in increased expression of SPATA2 mRNA (PMID 39836092)
- [sodium arsenite results in increased abundance of Arsenic] which results in increased expression of SPATA2 mRNA (PMID 39836092)
- [[sodium arsenite results in increased abundance of Arsenic] co-treated with [manganese chloride results in increased abundance of Manganese]] results in decreased expression of SPATA6 mRNA (PMID 39836092)
- [[sodium arsenite results in increased abundance of Arsenic] co-treated with [manganese chloride results in increased abundance of Manganese]] results in decreased expression of SPATA6L mRNA (PMID 39836092)
- sodium arsenite inhibits the reaction [SPATS2 protein binds to Ribonucleotides] (PMID 30528433)
- SPATS2L protein affects the susceptibility to sodium arsenite (PMID 19005571)
- [[sodium arsenite results in increased abundance of Arsenic] co-treated with [manganese chloride results in increased abundance of Manganese]] results in decreased expression of SPC24 mRNA (PMID 39836092)
- [sodium arsenite co-treated with Tretinoin] results in decreased expression of SPC25 protein (PMID 39571964)
- [[sodium arsenite results in increased abundance of Arsenic] co-treated with [manganese chloride results in increased abundance of Manganese]] results in increased expression of SPCS1 mRNA (PMID 39836092)
- [sodium arsenite results in increased abundance of Arsenic] which results in increased expression of SPCS1 mRNA (PMID 39836092)
- [[sodium arsenite results in increased abundance of Arsenic] co-treated with [manganese chloride results in increased abundance of Manganese]] results in decreased expression of SPCS2 mRNA (PMID 39836092)
- [[sodium arsenite results in increased abundance of Arsenic] co-treated with [manganese chloride results in increased abundance of Manganese]] results in increased expression of SPCS2 mRNA (PMID 39836092)
- [sodium arsenite results in increased abundance of Arsenic] which results in decreased expression of SPCS2 mRNA (PMID 39836092)
- [sodium arsenite results in increased abundance of Arsenic] which results in increased expression of SPCS2 mRNA (PMID 39836092)
- [[sodium arsenite results in increased abundance of Arsenic] co-treated with [manganese chloride results in increased abundance of Manganese]] results in decreased expression of SPDL1 mRNA (PMID 39836092)
- [sodium arsenite results in increased abundance of Arsenic] which results in decreased expression of SPDL1 mRNA (PMID 39836092)
- SPDL1 protein results in decreased susceptibility to sodium arsenite (PMID 24391030)
- [sodium arsenite results in increased abundance of Arsenic] which results in decreased expression of SPDYE16 mRNA (PMID 39836092)
- [[sodium arsenite results in increased abundance of Arsenic] co-treated with [manganese chloride results in increased abundance of Manganese]] results in decreased expression of SPECC1L mRNA (PMID 39836092)
- [sodium arsenite results in increased abundance of Arsenic] which results in decreased expression of SPECC1L mRNA (PMID 39836092)
- [sodium arsenite results in increased abundance of Arsenic] which results in decreased expression of SPEN mRNA (PMID 39836092)
- [[sodium arsenite results in increased abundance of Arsenic] co-treated with [manganese chloride results in increased abundance of Manganese]] results in decreased expression of SPG11 mRNA (PMID 39836092)
- [sodium arsenite results in increased abundance of Arsenic] which results in decreased expression of SPG11 mRNA (PMID 39836092)
- [sodium arsenite results in increased abundance of Arsenic] which results in increased expression of SPHK1 mRNA (PMID 39836092)
- [[sodium arsenite results in increased abundance of Arsenic] co-treated with [manganese chloride results in increased abundance of Manganese]] results in increased expression of SPIN2B mRNA (PMID 39836092)
- [sodium arsenite results in increased abundance of Arsenic] which results in increased expression of SPIN2B mRNA (PMID 39836092)
- [[sodium arsenite results in increased abundance of Arsenic] co-treated with [manganese chloride results in increased abundance of Manganese]] results in decreased expression of SPIN4 mRNA (PMID 39836092)
- [sodium arsenite results in increased abundance of Arsenic] which results in decreased expression of SPIN4 mRNA (PMID 39836092)
- [[sodium arsenite results in increased abundance of Arsenic] co-treated with [manganese chloride results in increased abundance of Manganese]] results in increased expression of SPINDOC mRNA (PMID 39836092)
- [sodium arsenite results in increased abundance of Arsenic] which results in increased expression of SPINDOC mRNA (PMID 39836092)
- [sodium arsenite co-treated with Cadmium Chloride co-treated with chromic oxide co-treated with chromous chloride co-treated with lead acetate] results in decreased expression of SPINK1 mRNA (PMID 12634122)
- [sodium arsenite results in increased abundance of Arsenic] which results in decreased expression of SPIRE1 mRNA (PMID 39836092)
- [sodium arsenite results in increased abundance of Arsenic] which results in increased expression of SPMIP4 mRNA (PMID 39836092)
- [[sodium arsenite results in increased abundance of Arsenic] co-treated with [manganese chloride results in increased abundance of Manganese]] results in increased expression of SPNS1 mRNA (PMID 39836092)
- [sodium arsenite results in increased abundance of Arsenic] which results in increased expression of SPNS1 mRNA (PMID 39836092)
- [sodium arsenite results in increased abundance of Arsenic] which results in increased expression of SPOCK1 mRNA (PMID 39836092)
- [[sodium arsenite results in increased abundance of Arsenic] co-treated with [manganese chloride results in increased abundance of Manganese]] results in decreased expression of SPPL2B mRNA (PMID 39836092)
- [sodium arsenite results in increased abundance of Arsenic] which results in decreased expression of SPPL2B mRNA (PMID 39836092)
- [sodium arsenite results in increased abundance of Arsenic] which results in increased expression of SPR mRNA (PMID 39836092)
- [[sodium arsenite results in increased abundance of Arsenic] co-treated with [manganese chloride results in increased abundance of Manganese]] results in increased expression of SPRING1 mRNA (PMID 39836092)
- [sodium arsenite results in increased abundance of Arsenic] which results in increased expression of SPRING1 mRNA (PMID 39836092)
- [[sodium arsenite results in increased abundance of Arsenic] co-treated with [manganese chloride results in increased abundance of Manganese]] results in decreased expression of SPRY1 mRNA (PMID 39836092)
- [sodium arsenite results in increased abundance of Arsenic] which results in decreased expression of SPRY1 mRNA (PMID 39836092)
- [sodium arsenite co-treated with Tretinoin] results in decreased expression of SPTAN1 protein (PMID 39571964)
- [[sodium arsenite results in increased abundance of Arsenic] co-treated with [manganese chloride results in increased abundance of Manganese]] results in decreased expression of SPTAN1 mRNA (PMID 39836092)
- [sodium arsenite results in increased abundance of Arsenic] which results in decreased expression of SPTAN1 mRNA (PMID 39836092)
- [[sodium arsenite results in increased abundance of Arsenic] co-treated with [manganese chloride results in increased abundance of Manganese]] results in decreased expression of SPTSSA mRNA (PMID 39836092)
- [sodium arsenite results in increased abundance of Arsenic] which results in decreased expression of SQLE mRNA (PMID 39836092)
- 3-methyladenine inhibits the reaction [sodium arsenite results in increased expression of SQSTM1 protein] (PMID 38734222)
- Acetylcysteine affects the reaction [sodium arsenite affects the expression of SQSTM1 protein] (PMID 34861471)
- bafilomycin A1 inhibits the reaction [[sodium arsenite results in increased abundance of Arsenic] which results in decreased expression of SQSTM1 protein] (PMID 32645460)
- bafilomycin A1 promotes the reaction [sodium arsenite results in increased expression of SQSTM1 protein] (PMID 38678786)
- Chloroquine promotes the reaction [sodium arsenite results in increased expression of SQSTM1 protein] (PMID 36958258)
- Curcumin promotes the reaction [sodium arsenite results in increased expression of SQSTM1 protein] (PMID 34758851)
- dorsomorphin inhibits the reaction [sodium arsenite results in increased expression of SQSTM1 protein] (PMID 38734222)
- pyrazolanthrone affects the reaction [sodium arsenite affects the expression of SQSTM1 protein] (PMID 34861471)
- (R)-N-(furan-2-ylmethyl)-2-(2-methoxyphenyl)-2-(2-oxo-1,2-dihydroquinoline-6-sulfonamido)-N-(thiophen-2-ylmethyl)acetamide inhibits the reaction [sodium arsenite results in increased expression of SQSTM1 protein] (PMID 38734222)
- SB 203580 inhibits the reaction [sodium arsenite affects the expression of SQSTM1 protein] (PMID 34861471)
- Sirolimus inhibits the reaction [sodium arsenite results in increased expression of SQSTM1 protein] (PMID 39536963)
- [sodium arsenite co-treated with lead acetate] results in increased expression of SQSTM1 protein (PMID 38072110)
- [sodium arsenite co-treated with Tretinoin] results in increased expression of SQSTM1 protein (PMID 39571964)
- sodium arsenite promotes the reaction [bafilomycin A1 results in increased expression of SQSTM1 protein] (PMID 28125038)
- [[sodium arsenite results in increased abundance of Arsenic] co-treated with [manganese chloride results in increased abundance of Manganese]] results in increased expression of SQSTM1 mRNA (PMID 39836092)
- [sodium arsenite results in increased abundance of Arsenic] which results in decreased expression of SQSTM1 protein (PMID 32645460)
- [sodium arsenite results in increased abundance of Arsenic] which results in increased expression of SQSTM1 mRNA (PMID 39836092)
- [sodium arsenite results in increased abundance of arsenite] inhibits the reaction [Cycloheximide results in decreased expression of SQSTM1 protein] (PMID 31781319)
- [sodium arsenite results in increased abundance of arsenite] which results in increased expression of SQSTM1 mRNA (PMID 31781319, 32076005)
- [sodium arsenite results in increased abundance of arsenite] which results in increased expression of SQSTM1 protein (PMID 31781319)
- sodium arsenite results in increased expression of and affects the localization of SQSTM1 protein (PMID 23589329)
- sodium arsenite results in increased expression of and affects the splicing of SQSTM1 mRNA (PMID 25879800)
- sodium arsenite results in increased expression of and results in increased phosphorylation of SQSTM1 protein (PMID 28229933)
- sodium arsenite results in increased expression of and results in increased ubiquitination of SQSTM1 protein (PMID 28359760)
- SQSTM1 protein affects the reaction [sodium arsenite results in increased expression of VIM protein] (PMID 28888487)
- SQSTM1 protein results in increased susceptibility to sodium arsenite (PMID 23589329)
- sulforaphane inhibits the reaction [sodium arsenite affects the localization of SQSTM1 protein] (PMID 23589329)
- 4-(6-bromo-1,3-benzodioxol-5-yl)-3a,4,5,9b-3H-cyclopenta(c)quinoline inhibits the reaction [sodium arsenite results in increased phosphorylation of SRC protein] (PMID 32197950)
- CGP 77675 inhibits the reaction [sodium arsenite results in increased phosphorylation of SRC protein] (PMID 32197950)
- Lapatinib inhibits the reaction [sodium arsenite results in increased phosphorylation of SRC protein] (PMID 32890875)
- [sodium arsenite co-treated with monomethylarsonic acid co-treated with Cacodylic Acid] affects the expression of SRC mRNA (PMID 23192986)
- [sodium arsenite results in increased abundance of Arsenic] which results in decreased expression of SRD5A3 mRNA (PMID 39836092)
- S-Adenosylmethionine inhibits the reaction [sodium arsenite results in decreased methylation of SREBF1 promoter] (PMID 39746780)
- [[sodium arsenite results in increased abundance of Arsenic] co-treated with [manganese chloride results in increased abundance of Manganese]] results in decreased expression of SREBF1 mRNA (PMID 39836092)
- [sodium arsenite results in increased abundance of Arsenic] which results in decreased expression of SREBF1 mRNA (PMID 39836092)
- [sodium arsenite results in increased abundance of arsenite] which results in decreased expression of SREBF1 mRNA (PMID 38630284)
- [[sodium arsenite results in increased abundance of Arsenic] co-treated with [manganese chloride results in increased abundance of Manganese]] results in decreased expression of SREBF2 mRNA (PMID 39836092)
- [sodium arsenite results in increased abundance of Arsenic] which results in decreased expression of SREBF2 mRNA (PMID 39836092)
- [[sodium arsenite results in increased abundance of Arsenic] co-treated with [manganese chloride results in increased abundance of Manganese]] results in increased expression of SREK1IP1 mRNA (PMID 39836092)
- [sodium arsenite results in increased abundance of Arsenic] which results in increased expression of SREK1IP1 mRNA (PMID 39836092)
